Equation: 3-oxoadipate + acetyl-CoA = acetoacetate + succinyl-CoA
Left side:
- 3-oxoadipate [3-oxoadipate(2−)]: CHEBI:15775; formula C6H6O5, charge -2; SMILES O=C([O-])CCC(=O)CC(=O)[O-]
- acetyl-CoA [acetyl-CoA(4−)]: CHEBI:57288; formula C23H34N7O17P3S, charge -4; SMILES CC(=O)SCCNC(=O)CCNC(=O)[C@H](O)C(C)(C)COP(=O)([O-])OP(=O)([O-])OC[C@H]1O[C@@H](n2cnc3c(N)ncnc32)[C@H](O)[C@@H]1OP(=O)([O-])[O-]
Right side:
- acetoacetate: CHEBI:13705; formula C4H5O3, charge -1; SMILES CC(=O)CC(=O)[O-]
- succinyl-CoA [succinyl-CoA(5−)]: CHEBI:57292; formula C25H35N7O19P3S, charge -5; SMILES CC(C)(COP(=O)([O-])OP(=O)([O-])OC[C@H]1O[C@@H](n2cnc3c(N)ncnc32)[C@H](O)[C@@H]1OP(=O)([O-])[O-])[C@@H](O)C(=O)NCCC(=O)NCCSC(=O)CCC(=O)[O-]
Reaction SMILES (left to right): O=C([O-])CCC(=O)CC(=O)[O-].CC(=O)SCCNC(=O)CCNC(=O)[C@H](O)C(C)(C)COP(=O)([O-])OP(=O)([O-])OC[C@H]1O[C@@H](N2C=NC3=C2N=CN=C3N)[C@H](O)[C@@H]1OP(=O)([O-])[O-]>>CC(=O)CC(=O)[O-].CC(C)(COP(=O)([O-])OP(=O)([O-])OC[C@H]1O[C@@H](N2C=NC3=C2N=CN=C3N)[C@H](O)[C@@H]1OP(=O)([O-])[O-])[C@@H](O)C(=O)NCCC(=O)NCCSC(=O)CCC(=O)[O-]
Status: approved, chemically balanced.

Enzymes curated in Swiss-Prot (1 proteins, 1 organisms):
- Cupriavidus necator (strain ATCC 17699 / DSM 428 / KCTC 22496 / NCIMB 10442 / H16 / Stanier 337) (Ralstonia eutropha): H16_A1969 (Q0KAA1; experimental; PMID:24240508)

Literature: PMID:24240508

Enzyme classification: EC 2.3.1.318, 3-oxoadipate:acetyl-CoA acetyltransferase
Cross-references: MetaCyc RXN-20775
Rhea entry RHEA:79651.
